# NF-kappaB transcription regulation complex, p50/p50
Organism: Homo sapiens
Complex Portal accession: CPX-5838
Assembly: Homodimer

Transcription factor that binds at kappa-B sites in the DNA of its target genes where it acts as a transcriptional regulator. Present in almost all cell types and is the endpoint of a series of signal transduction events that are initiated by a vast array of stimuli related to many biological processes such as inflammation, immunity, differentiation, cell growth, tumorigenesis and apoptosis. p52:p52 dimers lack a trans-activating domain, and therefore repress transcription in the absence of co-activating factors and p65

Properties: The NF-kappaB family consists of five proteins: p65 (RELA), RelB (RELB), c-Rel(REL), p50 (NFKB1), and p52 (NFKB2). Unlike the other subunits, NFKB1 and NFKB2 are synthesized as precursors (p105 and p100) which are proteolytically cleaved to p50 and p52, respectively. The NF-kappaB subunits, which form homo- and hetero-dimers via RHD domains, are kept inactive in the cytoplasm by inhibitor of kappaB proteins (IkappaB); phosphorylation and degradation of IkappaB through activation of the NF-kappaB signalling pathway leads to the translocation of NF-kappaB dimers into the nucleus.

Gene Ontology: NF-kappaB complex (GO:0071159); negative regulation of transcription by RNA polymerase II (GO:0000122); RNA polymerase II transcription regulatory region sequence-specific DNA binding (GO:0000977)

Components:
1. NFKB1 processed chain (Nuclear factor NF-kappa-B p105 subunit, UniProt P19838-PRO_0000030311), 2 copies

Evidence: physical interaction evidence used in manual assertion (ECO:0000353); wwpdb:1svc
References: PMID 30205516, PMID 17072323, PMID 7830764